Relations of Homo sapiens SPIN2A in Comparative Toxicogenomics Database, through Pathway Commons

SPIN2A is affected by Lactic Acid [PMID 30851411]; Tetrachlorobisphenol A [PMID 31326446]; aflatoxin B1 [PMID 27153756]; benzo[a]pyrene [PMID 27901495]; cadmium atom [PMID 35301059]; fluvastatin [PMID 16996129]; iron dichloride [PMID 35984750]; methotrexate [PMID 24449571]; triclosan [PMID 30510588]; zoledronic acid [PMID 16996129].